Reaction: Indoleacetyl-CoA (MNXM1099711) + ADP (MNXM40333) + phosphate (MNXM9) = (indol-3-yl)acetate (MNXM383) + ATP (MNXM3) + CoA (MNXM727276)
Not balanced or not checked.

The same reaction in each source database:
- SABIO-RK: ATP + Coenzyme A + Indole-3-acetate = ADP + Phosphate + Indoleacetyl-CoA

Names: acetate--CoA ligase (ADP-forming)
EC numbers: 6.2.1.13 (acetate--CoA ligase (ADP-forming))
Source identifiers: SABIO-RK 14348
MetaNetX MNXR172235
